Regulon: TGA6 regulon
Species: Arabidopsis thaliana
Database: ATRM (Arabidopsis Transcriptional Regulatory Map)
Regulator gene: AT3G12250, TGACG motif-binding factor 6

Activated targets (1):
- PR1 (AT2G14610), pathogenesis-related protein 1: PMID 17369431, 17172357

Repressed targets (1):
- PDF1.2 (AT5G44420), plant defensin 1.2: PMID 17397508
